UDP biosynthetic process (Mouse)
GO-CAM causal activity model. Organism: Mus musculus.
Gene products: Cad, Cmpk1, Dhodh, Umps

Steps, upstream to downstream:
1. carbamoyl-phosphate synthase (glutamine-hydrolyzing) activity, enabled by Cad [direct assay, mutant phenotype: PMID 33771897, PMID 5125237]
   part of: UDP biosynthetic process [PMID 25678555]
   provides input for step 2 (Cad aspartate carbamoyltransferase activity) [direct assay, mutant phenotype: PMID 33771897, PMID 5125237]

2. aspartate carbamoyltransferase activity, enabled by Cad [direct assay: PMID 5125237]
   part of: UDP biosynthetic process [PMID 25678555]
   provides input for step 3 (Cad dihydroorotase activity) [direct assay: PMID 5125237]

3. dihydroorotase activity, enabled by Cad [mutant phenotype: PMID 33771897]
   part of: UDP biosynthetic process [PMID 25678555]
   provides input for step 4 (Dhodh dihydroorotate dehydrogenase activity) [mutant phenotype: PMID 20413687, PMID 33771897, PMID 6249586]

4. dihydroorotate dehydrogenase activity, enabled by Dhodh [mutant phenotype: PMID 20413687, PMID 6249586]
   part of: UDP biosynthetic process [PMID 30449682, PMID 6249586]
   provides input for step 5 (Umps orotate phosphoribosyltransferase activity) [direct assay, mutant phenotype: PMID 20413687, PMID 6249586, PMID 965379]

5. orotate phosphoribosyltransferase activity, enabled by Umps [direct assay: PMID 965379]
   part of: UDP biosynthetic process [PMID 6154574]
   provides input for step 6 (Umps orotidine-5'-phosphate decarboxylase activity) [direct assay: PMID 2419341, PMID 3308878, PMID 965379]

6. orotidine-5'-phosphate decarboxylase activity, enabled by Umps [direct assay: PMID 2419341, PMID 3308878, PMID 965379]
   part of: UDP biosynthetic process [PMID 2419341]
   provides input for step 7 (Cmpk1 UMP kinase activity) [direct assay, sequence orthology: PMID 11912132, PMID 2419341, PMID 3308878, PMID 965379]

7. UMP kinase activity, enabled by Cmpk1 [sequence orthology: PMID 11912132]
   part of: UDP biosynthetic process [PMID 11912132]